L-selenomethionine (Saccharomyces cerevisiae): relations recorded in KEGG
These relations were computed from reaction records, so a cited paper may support only one of the underlying steps.

L-selenomethionine is produced from 5-methyltetrahydropteroyltri-L-glutamic acid; L-selenohomocysteine.
L-selenomethionine is used to produce 2-oxobutanoic acid; Sem-tRNA(Met); adenosine 5'-monophosphate; ammonia; methylselenol.
L-selenomethionine reacts with tRNA(Met).